Pathway figure: NRF2 acts as a central hub to facilitate the transition of BCSCs from the M to E state as well as the maintenance/proliferation of E-BCSCs under metabolic/oxidant stress
Paper: Targeting Cancer Stem Cell Redox Metabolism to Enhance Therapy Responses. Ming Luo, et al. Semin Radiat Oncol. 2019 Jan;29(1):42-54. PMC6614864, F3
Possible Homo sapiens genes, matched automatically to the figure's text: PRKAB2, PRKAG2, ALDH3A1, PRKAA1, PRKAA2, PRKAG3, MET, NLRP1, PRKAB1, PRKAG1, NOTCH3, NOTCH4, ALDH1A1, NOTCH1, NOTCH2

Caption: The activation of NRF2 during metabolic/oxidant stress promotes CSC plasticity by mediating AMPK-dependent HIF1α stabilization, which is required for the conversion of M- to E-BCSCs. NRF2 activation also mediates the activation of HIF1α-NOTCH self-renewal pathway and the expression of NRF2 target genes ALDH1A1/3 to facilitate the propagation of E-BCSCs.
